Pathway: gluconeogenesis
Organism: Streptococcus pyogenes serotype M18 (strain MGAS8232)

Class: Carbohydrate biosynthesis

Member: Glucose-6-phosphate isomerase, gene pgi (spyM18_0204), UniProt Q8P2R3, EC 5.3.1.9
  alpha-D-glucose 6-phosphate = beta-D-fructose 6-phosphate [RHEA:11816]
  Location: Cytoplasm
  Evidence for the pathway: by sequence model
Member: Triosephosphate isomerase, gene tpiA (spyM18_0680), UniProt Q8P1W3, EC 5.3.1.1
  D-glyceraldehyde 3-phosphate = dihydroxyacetone phosphate [RHEA:18585]
  Location: Cytoplasm
  Evidence for the pathway: by sequence model
